Pathway figure: Dysregulation of Wnt/B‐catenin signaling by protein kinases in hepatocellular carcinoma and its therapeutic application
Paper: Dysregulation of Wnt/β‐catenin signaling by protein kinases in hepatocellular carcinoma and its therapeutic application. Qian Li, et al. Cancer Sci. 2021 May;112(5):1695-1706. PMC8088956, F2
Automatic matches of the figure's words to Homo sapiens gene names (unchecked): HGF, CTNNB1, PAK4, NEK2, NLK, AXIN1, APC, EGF, EGFR, GSK3B, LRP6, LRP5
Automatic matches of the figure's words to Mus musculus gene names (unchecked): Hgf, Ctnnb1, Pak4, Nek2, Nlk, Axin1, Apc, Egf, Egfr, Gsk3b, Lrp6, Lrp5

Caption: Kinases that modulate the Wnt/β‐catenin signaling. Various protein kinases have been reported to modulate the Wnt/β‐catenin signaling in HCC, with some directly phosphorylating the components of this pathway. These protein kinases generally regulate through 3 mechanisms. First, they target β‐catenin, Axin1, APC, and so on to regulate the stability, accumulation, and location of β‐catenin, such as GSK3β, CK1, CK2, NEK2, FAK, PAK4, Met, and EGFR. Second, they phosphorylate LRP6 and affect the formation of the LRP6 signalosome, such as CK1 and Src. Finally, they target β‐catenin and LEF/TCF and modulate the LEF/TCF/β‐catenin transcription complex, such as CK1 and CK2. In addition, other kinases indirectly modulate the Wnt/β‐catenin signaling, and this modulation varies from kinase to kinase, such as SIK1. The small‐molecule inhibitors and activators of the kinases which may be used in combination therapy are indicated in this figure in blue boxes. Abbreviations: APC, adenomatous polyposis coli; CK1, casein kinase 1; CK2, casein kinase 2; Dvl, Dishevelled; EGFR, epidermal growth factor receptor; FAK, Focal adhesion kinase; GSK3β, glycogen synthase kinase 3β; HCC, hepatocellular carcinoma; HGF, hepatocyte growth factor; LEF/TCF, lymphoid enhancer factor/T cell factor; LRP6, low density lipoprotein receptor‐related protein 6; Met, mesenchymal‐epithelial transition factor; NEK2, NIMA‐related kinase 2; PAK4, P21 activated kinase 4; SIK1, Salt‐inducible kinase 1
